Organism: Homo sapiens
Source: CellPhoneDB v5

Ligand -> receptor pairs (+ joins subunits):
ICAM1 -> SPN (adhesion-adhesion; PMID 1683685)
ICAM1 -> ITGAL (ligand-receptor; PMID 23602662)
ICAM1 -> ITGB2+ITGAL (ligand-receptor)
ICAM1 -> ITGB2+ITGAM (ligand-receptor)
ICAM1 -> ITGAX+ITGB2 (ligand-receptor; PMID 16252253)
ICAM2 -> CD209 (ligand-receptor)
ICAM2 -> ITGB2+ITGAL (ligand-receptor)
ICAM3 -> CLEC4M (ligand-receptor; PMID 15795245)
ICAM3 -> CD209 (ligand-receptor; PMID 15795245)
ICAM3 -> ITGB2+ITGAD (ligand-receptor)
ICAM3 -> ITGB2+ITGAL (ligand-receptor)
ICAM4 -> ITGB2+ITGAL (ligand-receptor)

Ligand-side genes: ICAM1 (Intercellular adhesion molecule 1); ICAM2 (Intercellular adhesion molecule 2); ICAM3 (Intercellular adhesion molecule 3); ICAM4 (Intercellular adhesion molecule 4)
Receptor genes: CD209 (CD209 antigen); CLEC4M (C-type lectin domain family 4 member M); ITGAD (Integrin alpha-D); ITGAL (Integrin alpha-L); ITGAM (Integrin alpha-M); ITGAX (Integrin alpha-X); ITGB2 (Integrin beta-2); SPN (Leukosialin)

Signalling family: Adhesion by ICAM